Coregulation of Androgen receptor activity
Signed pathway graph from NCI-PID. Organism: Homo sapiens.
Genes (50): AKT1, APPL1, AR, BRCA1, CARM1, CCND1, CDK6, CDKN2A, CMTM2, CTDSP1, CTDSP2, CTNNB1, FHL2, FKBP4, GSN, HIP1, HNRNPA1, KDM1A, KDM3A, KDM4C, KLK2, LATS2, MAK, MED1, NCOA4, NCOA6, NKX3-1, NRIP1, PA2G4, PATZ1, PAWR, PELP1, PIAS1, PIAS3, PIAS4, PRDX1, PTK2B, RANBP9, RPS6KA3, SNURF, SRF, SVIL, TCF4, TGFB1I1, TMPRSS2, UBA3, UBE2I, VAV3, ZMIZ1, ZNF318

- JMJD1A activates transcription of (+) NKX3-1; PSA; TMPRSS2
- JMJD2C activates transcription of (+) KLK2; PSA
- MAK activates transcription of (+) PSA
- MAK promotes (+) cell proliferation (process)
- AKT1 activates or gives rise to (+) APPL1
- APPL1 represses transcription of (-) PSA
- AOF2 activates transcription of (+) PSA
- ARA60 activates transcription of (+) PSA
- BPM90 activates transcription of (+) PSA
- BRCA1 activates transcription of (+) PSA
- CMTM2 represses transcription of (-) PSA
- CTDSP1 represses transcription of (-) PSA
- CTDSP2 represses transcription of (-) PSA
- CTNNB1 activates transcription of (+) PSA
- DNA-PK activates transcription of (+) PSA
- E6AP activates transcription of (+) PSA
- FKBP4 activates transcription of (+) PSA
- GSN activates transcription of (+) PSA
- HIP1 activates transcription of (+) PSA
- HNRNPA1 represses transcription of (-) PSA
- LATS2 represses transcription of (-) PSA
- MED1 activates transcription of (+) PSA
- NCOA6 activates transcription of (+) PSA
- NRIP1 activates transcription of (+) PSA
- PA2G4 represses transcription of (-) PSA
- PATZ1 represses transcription of (-) PSA
- PAWR activates transcription of (+) PSA
- PELP1 activates transcription of (+) PSA
- PIAS1 activates transcription of (+) PSA
- PIAS3 activates transcription of (+) PSA
- PIAS4 represses transcription of (-) PSA
- PTK2B represses transcription of (-) PSA
- RPS6KA3 activates transcription of (+) PSA
- SRF activates transcription of (+) FHL2
- SVIL activates transcription of (+) PSA
- T-DHT/AR/Caspase 8 represses transcription of (-) PSA
- T-DHT/AR/TIF2/CARM1 activates transcription of (+) PSA
- TCF4 represses transcription of (-) PSA
- TGFB1I1 activates transcription of (+) PSA
- TGIF represses transcription of (-) PSA
- TZF represses transcription of (-) PSA
- TZF-L activates transcription of (+) PSA
- UBA3 represses transcription of (-) PSA
- VAV3 activates transcription of (+) PSA
- ZMIZ1 activates or gives rise to (+) T-DHT/AR
- T-DHT/AR activates or gives rise to (+) T-DHT/AR
- T-DHT/AR activates transcription of (+) NKX3-1; KLK2; TMPRSS2; PSA; FHL2
- T-DHT/AR promotes (+) cell proliferation (process)
- FHL2 activates transcription of (+) PSA
- T-DHT/AR/Cyclin D3/CDK11 p58 is a complex of T-DHT/AR, Cyclin D3/CDK11 p58
- T-DHT/AR/Cyclin D3/CDK11 p58 represses transcription of (-) PSA
- T-DHT/AR/Cyclin D3/CDK11 p58 suppresses (-) cell proliferation (process)
- T-DHT/AR/CDK6 is a complex of CDK6, T-DHT/AR
- T-DHT/AR/CDK6 activates transcription of (+) PSA
- T-DHT/AR/Ubc9 is a complex of UBE2I, T-DHT/AR
- T-DHT/AR/ARA70 is a complex of NCOA4, T-DHT/AR
- T-DHT/AR/ARA70 activates transcription of (+) PSA
- T-DHT/AR/SNURF is a complex of SNURF, T-DHT/AR
- T-DHT/AR/CyclinD1 is a complex of CCND1, T-DHT/AR
- T-DHT/AR/CyclinD1 represses transcription of (-) PSA
- p16INK4a represses transcription of (-) PSA
- T-DHT/AR/PRX1 is a complex of response to oxidative stress, T-DHT/AR, PRDX1
- T-DHT/AR/PRX1 activates transcription of (+) PSA